Complex: Hoxb1-Pbx1-Pknox1 complex
Organism: Mus musculus
Source: CORUM 5.0

Subunits:
- Hoxb1
- Pbx1
- Pknox1